Ehmt1 (MGI:MGI:1924933)
Organism: Mus musculus
Type: Gene Ontology causal activity model

Annotated activities:
- Ehmt1 acts causally upstream of or within negative regulation of transcription by RNA polymerase II (input Gh) [mutant phenotype: PMID 17392792]
Other statements:
- Ehmt1 (located in nucleus) [sequence orthology: PMID 19144645]